alpha-D-GalNAc-(1->6)-alpha-D-Man-(1->3)-alpha-L-Fuc-(1->3)-alpha-D-GalNAc-PP-Und (cpd47346) in ModelSEED biochemistry

formula C83H136N2O26P2, charge -2, mass 1639.932; SMILES CC(=O)N[C@H]1[C@@H](OC[C@H]2O[C@H](O[C@H]3[C@H](O)[C@H](O[C@H]4[C@@H](O)[C@@H](CO)O[C@H](OP(=O)([O-])OP(=O)([O-])OC/C=C(/C)CC/C=C(/C)CC/C=C(/C)CC/C=C(/C)CC/C=C(/C)CC/C=C(/C)CC/C=C(/C)CC/C=C(/C)CC/C=C(\C)CC/C=C(\C)CCC=C(C)C)[C@@H]4NC(C)=O)O[C@@H](C)[C@H]3O)[C@@H](O)[C@@H](O)[C@@H]2O)O[C@H](CO)[C@H](O)[C@@H]1O; InChIKey PBVQDPGTKNFDPX-ZSEPXCIKSA-L

Synonyms: N-acetyl-alpha-D-galactosaminyl-(1->6)-alpha-D-mannpyranose-(1->3)-N-acetyl-alpha-D-galactosaminyl-diphospho-ditrans,octacis-undecaprenol

MetaCyc CPD-23882

Formed in:
- UDP-GalNAc + alpha-D-Man-(1->3)-alpha-L-Fuc-(1->3)-alpha-D-GalNAc-PP-Und <=> UDP + H+ + alpha-D-GalNAc-(1->6)-alpha-D-Man-(1->3)-alpha-L-Fuc-(1->3)-alpha-D-GalNAc-PP-Und (rxn60079)
Consumed in:
- GDP-beta-L-fucose + alpha-D-GalNAc-(1->6)-alpha-D-Man-(1->3)-alpha-L-Fuc-(1->3)-alpha-D-GalNAc-PP-Und <=> GDP + H+ + alpha-L-Fuc-(1->3)-alpha-D-GalNAc-(1->6)-alpha-D-Man-(1->3)-alpha-L-Fuc-(1->3)-alpha-D-GalNAc-PP-Und (rxn57131)